cGAS-STING pathway in oncogenesis and cancer therapeutics
cGAS-STING pathway in oncogenesis and cancer therapeutics. Brandon Yi Da Hoong, et al. Oncotarget. 2020 Jul 28;11(30):2930-2955. PMC7392626, F2

. Coordination of innate and adaptive immune signaling resulting from cGAS-STING activation.

Candidate Homo sapiens genes, from OCR of the figure and alias matching: CD80, RAE1, CD86, CGAS, IRF3, IL6, CXCL11
Candidate Mus musculus genes, from OCR of the figure and alias matching: Tcl1, Cd80, Rae1, Cd86, Cgas, Irf3, Il6, Ifna, Cxcl11
